dTDP-4-acetamido-4,6-dideoxy-D-galactose (cpd15454) in ModelSEED biochemistry

formula C18H27N3O15P2, charge -2, mass 587.0; SMILES CC(=O)N[C@@H]1[C@H](O)[C@@H](O)[C@@H](OP(=O)([O-])OP(=O)([O-])OC[C@H]2O[C@@H](n3cc(C)c(=O)[nH]c3=O)C[C@@H]2O)O[C@@H]1C; InChIKey YHXQWYBLXUELDA-HYPDDMKDSA-L

Synonyms: TDP-4N-acetyl-alpha-D-fucosamine; TDP-Fuc4NAc; dTDP-4-acetamido-4,6-dideoxy-alpha-D-galactose; dTDP-4-acetamido-alpha-D-fucose; dTDP-N-acetylthomosamine; dTDP-Fuc4NAc; thymidine 5'-[3-(4-acetamido-4,6-dideoxy-alpha-D-galactopyranosyl) diphosphate]

KEGG C20415; MetaCyc TDP-FUC4NAC; ChEBI 68493; BiGG dtdp4aaddg

Formed in:
- Acetyl-CoA + dTDP-4-amino-4,6-dideoxy-D-glucose <=> CoA + H+ + dTDP-4-acetamido-4,6-dideoxy-D-galactose (rxn09289)
- Acetyl-CoA + dTDP-4-amino-4,6-dideoxy-D-galactose <=> CoA + H+ + dTDP-4-acetamido-4,6-dideoxy-D-galactose (rxn11409, EC 2.3.1.-, 2.3.1.210)
- TPP + Undecaprenyl-diphospho N-acetylglucosamine-N-acetylmannosaminuronate-N-acetamido-4,6-dideoxy-D-galactose => dTDP-4-acetamido-4,6-dideoxy-D-galactose + Undecaprenyl-diphospho-N-acetylglucosamine-N-acetylmannosaminuronate (rxn30671)
Consumed in:
- dTDP-4-acetamido-4,6-dideoxy-D-galactose + Undecaprenyl-diphospho-N-acetylglucosamine-N-acetylmannosaminuronate <=> H+ + dTDP + Undecaprenyl-diphospho N-acetylglucosamine-N-acetylmannosaminuronate-N-acetamido-4,6-dideoxy-D-galactose (rxn08023, EC 2.4.1.-, 2.4.1.325)
- dTDP-4-acetamido-4,6-dideoxy-D-galactose + N-Acetyl-beta-D-mannosaminuronosyl-(1->4)-N-acetyl-alpha-D-glucosaminyl-diphospho-ditrans,octacis-undecaprenol <=> H+ + dTDP + 4-Acetamido-4,6-dideoxy-alpha-D-galactosyl-(1->4)-N-acetyl-beta-D-mannosaminuronosyl-(1->4)-N-acetyl-alpha-D-glucosaminyl-diphospho-ditrans,octacis-undecaprenol (rxn40141)
- dTDP-4-acetamido-4,6-dideoxy-D-galactose + N-Acetyl-beta-D-mannosaminuronosyl-(1->4)-N-acetyl-alpha-D-glucosaminyl-diphospho-ditrans,octacis-undecaprenol <=> H+ + dTDP + Undecaprenyl-diphospho N-acetylglucosamine-N-acetylmannosaminuronate-N-acetamido-4,6-dideoxy-D-galactose (rxn49842)